Category: Combined D-2- and L-2-hydroxyglutaric aciduria
Organism: Homo sapiens
Source: DisGeNet, disease

Members (4):
1. D2HGDH, IDH2, L2HGDH, SLC25A1